Pathway: terpenoid biosynthesis
Organism: Oryza sativa subsp. indica (Rice)

Class: Secondary metabolite biosynthesis

Member: Ent-isokaur-15-ene synthase, gene KSL5, UniProt A4KAG7, EC 4.2.3.103
  ent-copalyl diphosphate => ent-isokaurene + diphosphate [RHEA:25759] PMID:17456599
  Cofactors: Mg(2+)
  Function: Involved in the biosynthesis of ent-kaurene diterpenoids natural products (PubMed:17456599). Catalyzes the conversion of ent-copalyl diphosphate to the phytoalexin precursor ent-isokaur-15-ene (PubMed:17456599).
  Evidence for the pathway: experimental (PMID:17456599)
